Organism: Rattus norvegicus (Rat)

Member: Arachidonate 12-lipoxygenase, 12R-type, gene Alox12b, UniProt Q2KMM4, EC 1.13.11.-
  (5Z,8Z,11Z,14Z)-eicosatetraenoate + O2 => (12R)-hydroperoxy-(5Z,8Z,10E,14Z)-eicosatetraenoate [RHEA:41336] PMID:23382512
  N-[omega-(9Z,12Z)-octadecadienoyloxy]acyl-beta-D-glucosyl-(1<->1)-octadecasphing-4E-enine + O2 => N-[omega-(9R)-hydroperoxy-(10E,12Z)-octadecadienoyloxy]acyl-beta-D-glucosyl-(1<->1)-octadecasphing-4E-enine [RHEA:40495]
  a N-[omega-(9Z,12Z)-octadecadienoyloxy]-acylsphin-4E-enine + O2 => a N-[omega-(9R)-hydroperoxy-(10E,12Z)-octadecadienoyloxy]-acylsphin-4E-enine [RHEA:41239]
  (6Z,9Z,12Z)-octadecatrienoate + O2 => 10-hydroperoxy-(6Z,8E,12Z)-octadecatrienoate [RHEA:43476]
  (4Z,7Z,10Z,13Z,16Z,19Z)-docosahexaenoate + O2 => 14-hydroperoxy-(4Z,7Z,10Z,12E,16Z,19Z)-docosahexaenoate [RHEA:43472]
  (8Z,11Z,14Z)-eicosatrienoate + O2 => (8Z,10E,14Z)-12-hydroperoxyeicosatrienoate [RHEA:43468]
  (5Z,8Z,11Z,14Z,17Z)-eicosapentaenoate + O2 => (5Z,7Z,8Z,10E,14Z,17Z)-12-hydroperoxyeicosapentaenoate [RHEA:41344]
  (6Z,9Z,12Z)-octadecatrienoate + O2 => 10R-hydroperoxy-(6Z,8E,12Z)-octadecatrienoate [RHEA:41340]
  1-O-methyl-(5Z,8Z,11Z,14Z)-eicosatetraenoate + O2 => 1-O-methyl (5Z,8Z,10E,12R,14Z)-hydroperoxyiecosatetraenoate [RHEA:41311]
  1-O-methyl-(5Z,8Z,11Z,14Z)-eicosatetraenoate + O2 => 1-O-methyl-8-hydroperoxy-(5Z,9E,11Z,14Z)-eicosatetraenoate [RHEA:43480]
  1-O-methyl-(5Z,8Z,11Z,14Z)-eicosatetraenoate + O2 => 1-O-methyl-(8R)-hydroperoxy-(5Z,9E,11Z,14Z)-eicosatrienoate [RHEA:61868]
  1-O-methyl-(9Z,12Z)-octadecadienoate + O2 => 1-O-methyl-(9R)-hydroperoxy-(10E,12Z)-octadecadienoate [RHEA:61872]
  1-O-methyl-20-hydroxy-(5Z,8Z,11Z,14Z)-eicosatetraenoate + O2 => 1-O-methyl-8-hydroperoxy-20-hydroxy-(5Z,9E,11Z,14Z)-eicosatetraenoate [RHEA:61876]
  1-O-methyl-20-hydroxy-(5Z,8Z,11Z,14Z)-eicosatetraenoate + O2 => 1-O-methyl-12-hydroperoxy-20-hydroxy-(5Z,8Z,10E,14Z)-eicosatetraenoate [RHEA:61880]
  1-O-methyl-20-hydroxy-(5Z,8Z,11Z,14Z)-eicosatetraenoate + O2 => 1-O-methyl-9-hydroperoxy-20-hydroxy-(5Z,7E,11Z,14Z)-eicosatetraenoate [RHEA:61884]
  1-O-methyl-(9Z,12Z)-octadecadienoate + O2 => 1-O-methyl-(13S)-hydroperoxy-(9Z,11E)-octadecadienoate [RHEA:41756]
  Cofactors: Fe cation
  Regulation: Increased by calcium.
  Location: Cytoplasm. Cytoplasm, perinuclear region
  Function: Catalyzes the regio and stereo-specific incorporation of a single molecule of dioxygen into free and esterified polyunsaturated fatty acids generating lipid hydroperoxides that can be further reduced to the corresponding hydroxy species (PubMed:23382512). In the skin, acts upstream of ALOXE3 on the lineolate moiety of esterified omega-hydroxyacyl-sphingosine (EOS) ceramides to produce an epoxy-ketone derivative, a crucial step in the conjugation of omega-hydroxyceramide to membrane proteins. Therefore plays a crucial role in the synthesis of corneocytes lipid envelope and the establishment of the skin barrier to water loss. May also play a role in the regulation of the expression of airway mucins (By similarity).
Member: Hydroperoxide isomerase ALOXE3, gene Aloxe3, UniProt D3ZKX9, EC 4.2.1.152, 5.4.4.7
  a hydroperoxyeicosatetraenoate => a hydroxy-epoxy-eicosatetraenoate [RHEA:55560]
  a hydroperoxyeicosatetraenoate => an oxoeicosatetraenoate + H2O [RHEA:55556]
  (12R)-hydroperoxy-(5Z,8Z,10E,14Z)-eicosatetraenoate => (8R)-hydroxy-(11R,12R)-epoxy-(5Z,9E,14Z)-eicosatrienoate [RHEA:37939]
  (12S)-hydroperoxy-(5Z,8Z,10E,14Z)-eicosatetraenoate => (8R)-hydroxy-(11S,12S)-epoxy-(5Z,9E,14Z)-eicosatrienoate [RHEA:37955]
  (12S)-hydroperoxy-(5Z,8Z,10E,14Z)-eicosatetraenoate => (10R)-hydroxy-(11S,12S)-epoxy-(5Z,8Z,14Z)-eicosatrienoate [RHEA:37951]
  (15S)-hydroperoxy-(5Z,8Z,11Z,13E)-eicosatetraenoate => (13R)-hydroxy-(14S,15S)-epoxy-(5Z,8Z,11Z)-eicosatrienoate [RHEA:37959]
  (5S)-hydroperoxy-(6E,8Z,11Z,14Z)-eicosatetraenoate => 7R-hydroxy-5S,6S-epoxy-(8Z,11Z,14Z)-eicosatrienoate [RHEA:41251]
  (13S)-hydroperoxy-(9Z,11E)-octadecadienoate => 11-hydroxy-(12S,13S)-epoxy-(9Z)-octadecenoate [RHEA:50212]
  N-[omega-(9R)-hydroperoxy-(10E,12Z)-octadecadienoyloxy]acyl-beta-D-glucosyl-(1<->1)-octadecasphing-4E-enine => a N-[omega-(9R,10R)-epoxy-(13R)-hydroxy-(11E)-octadecenoyloxy]acyl-beta-D-glucosyl-(1<->1)-sphing-4E-enine [RHEA:40503]
  a N-[omega-(9R)-hydroperoxy-(10E,12Z)-octadecadienoyloxy]-acylsphin-4E-enine => a N-[omega-(9R,10R)-epoxy-(13R)-hydroxy-(11E)-octadecenoyloxy]-acylsphing-4E-enine [RHEA:41243]
  (12R)-hydroperoxy-(5Z,8Z,10E,14Z)-eicosatetraenoate => 12-oxo-(5Z,8Z,10E,14Z)-eicosatetraenoate + H2O [RHEA:37943]
  (12S)-hydroperoxy-(5Z,8Z,10E,14Z)-eicosatetraenoate => 12-oxo-(5Z,8Z,10E,14Z)-eicosatetraenoate + H2O [RHEA:37947]
  (15S)-hydroperoxy-(5Z,8Z,11Z,13E)-eicosatetraenoate => 15-oxo-(5Z,8Z,11Z,13E)-eicosatetraenoate + H2O [RHEA:48636]
  (13S)-hydroperoxy-(9Z,11E)-octadecadienoate => 13-oxo-(9Z,11E)-octadecadienoate + H2O [RHEA:48716]
  (8S)-hydroperoxy-(5Z,9E,11Z,14Z)-eicosatetraenoate => (10R)-hydroxy-(8S,9S)-epoxy-(5Z,11Z,14Z)-eicosatrienoate [RHEA:37931]
  (8R)-hydroperoxy-(5Z,9E,11Z,14Z)-eicosatetraenoate => 8-oxo-(5Z,9E,11Z,14Z)-eicosatetraenoate + H2O [RHEA:37935]
  (8S)-hydroperoxy-(5Z,9E,11Z,14Z)-eicosatetraenoate => 8-oxo-(5Z,9E,11Z,14Z)-eicosatetraenoate + H2O [RHEA:37927]
  Cofactors: Fe cation
  Location: Cytoplasm
  Evidence for the pathway: by similarity
Member: Acid ceramidase, gene Asah1, UniProt Q6P7S1, EC 3.5.1.23, 3.5.1.-
  an N-acylsphing-4-enine + H2O = sphing-4-enine + a fatty acid [RHEA:20856]
  N-dodecanoylsphing-4-enine + H2O <=> dodecanoate + sphing-4-enine [RHEA:41291]
  sphing-4-enine + tetradecanoate => N-tetradecanoylsphing-4-enine + H2O [RHEA:41287]
  N-hexadecanoylsphing-4-enine + H2O <=> sphing-4-enine + hexadecanoate [RHEA:38891]
  N-octadecanoylsphing-4-enine + H2O <=> sphing-4-enine + octadecanoate [RHEA:41279]
  (4R)-hydroxysphinganine + dodecanoate => N-dodecanoyl-(4R)-hydroxysphinganine + H2O [RHEA:41303]
  dodecanoate + sphinganine => N-(dodecanoyl)-sphinganine + H2O [RHEA:45448]
  N-(acetyl)-sphing-4-enine + H2O => sphing-4-enine + acetate [RHEA:58484]
  N-(hexanoyl)sphing-4-enine + H2O => hexanoate + sphing-4-enine [RHEA:41295]
  N-octanoylsphing-4-enine + H2O => octanoate + sphing-4-enine [RHEA:45092]
  N-(9Z-octadecenoyl)-sphing-4-enine + H2O => sphing-4-enine + (9Z)-octadecenoate [RHEA:41299]
  N-dodecanoylethanolamine + H2O => dodecanoate + ethanolamine [RHEA:45456]
  Location: Lysosome. Secreted
  Evidence for the pathway: by similarity
Member: Neutral ceramidase, gene Asah2, UniProt Q91XT9, EC 3.5.1.-, 3.5.1.23
  an N-acylsphing-4-enine + H2O => sphing-4-enine + a fatty acid [RHEA:20856] PMID:10488143, PMID:11278489, PMID:11328816, PMID:15123644, PMID:15217782
  N-hexadecanoylsphing-4-enine + H2O <=> sphing-4-enine + hexadecanoate [RHEA:38891] PMID:10488143, PMID:11278489, PMID:11328816, PMID:15217782
  sphing-4-enine + tetradecanoate => N-tetradecanoylsphing-4-enine + H2O [RHEA:41287] PMID:11278489
  N-(9Z-octadecenoyl)-sphing-4-enine + H2O <=> sphing-4-enine + (9Z)-octadecenoate [RHEA:41299] PMID:11278489
  (15Z)-tetracosenoate + sphing-4-enine => N-(15Z-tetracosenoyl)-sphing-4-enine + H2O [RHEA:41267] PMID:11278489
  N-octanoylsphing-4-enine + H2O => octanoate + sphing-4-enine [RHEA:45092] PMID:11328816, PMID:15217782
  N-dodecanoylsphing-4-enine + H2O <=> dodecanoate + sphing-4-enine [RHEA:41291] PMID:11328816, PMID:15123644
  N-(hexanoyl)sphing-4-enine + H2O => hexanoate + sphing-4-enine [RHEA:41295]
  N-octadecanoylsphing-4-enine + H2O => sphing-4-enine + octadecanoate [RHEA:41279]
  N-hexadecanoylsphinganine + H2O => sphinganine + hexadecanoate [RHEA:43440] PMID:10488143, PMID:11328816
  N-(octadecanoyl)-sphinganine + H2O => sphinganine + octadecanoate [RHEA:45008] PMID:11328816
  Cofactors: Zn(2+)
  Regulation: The reverse reaction is inhibited by Zn(2+) and Cu(2+) (PubMed:11278489). Inhibited by cardiolipin and phosphatidic acid (PubMed:11278489).
  Location: [Neutral ceramidase]: Cell membrane; Single-pass type II membrane protein. Membrane raft; Single-pass type II membrane protein. Membrane, caveola; Single-pass type II membrane protein. Golgi apparatus membrane; Single-pass type II membrane protein. Mitochondrion. Secreted, extracellular exosome. [Neutral ceramidase soluble form]: Secreted
  Function: Plasma membrane ceramidase that hydrolyzes sphingolipid ceramides into sphingosine and free fatty acids at neutral pH (PubMed:10488143, PubMed:11328816, PubMed:15217782). Ceramides, sphingosine, and its phosphorylated form sphingosine-1-phosphate are bioactive lipids that mediate cellular signaling pathways regulating several biological processes including cell proliferation, apoptosis and differentiation (PubMed:11328816). Also catalyzes the reverse reaction allowing the synthesis of ceramides from fatty acids and sphingosine (PubMed:11278489, PubMed:15123644). Together with sphingomyelinase, participates in the production of sphingosine and sphingosine-1-phosphate from the degradation of sphingomyelin, a sphingolipid enriched in the plasma membrane of cells (PubMed:15217782). Also participates in the hydrolysis of ceramides from the extracellular milieu allowing the production of sphingosine-1-phosphate inside and outside cells. This is the case for instance with the digestion of dietary sphingolipids in the intestinal tract (By similarity).
  Evidence for the pathway: experimental (PMID:15217782)
Member: Fatty acid desaturase 3, gene Fads3, UniProt Q8K1P9, EC 1.14.19.-
  an N-acylsphing-4-enine + 2 Fe(II)-[cytochrome b5] + O2 + 2 H(+) => an N-acyl-sphinga-4E,14Z-dienine + 2 Fe(III)-[cytochrome b5] + 2 H2O [RHEA:63928]
  N-(hexanoyl)sphing-4-enine + 2 Fe(II)-[cytochrome b5] + O2 + 2 H(+) => N-hexanoyl-sphinga-4E,14Z-dienine + 2 Fe(III)-[cytochrome b5] + 2 H2O [RHEA:63940]
  sphing-4-enine + 2 Fe(II)-[cytochrome b5] + O2 + 2 H(+) => sphinga-4E,14Z-dienine + 2 Fe(III)-[cytochrome b5] + 2 H2O [RHEA:76483]
  (11E)-octadecenoyl-CoA + 2 Fe(II)-[cytochrome b5] + O2 + 2 H(+) => (11E,13Z)-octadecadienoyl-CoA + 2 Fe(III)-[cytochrome b5] + 2 H2O [RHEA:46056] PMID:24070791, PMID:30262139
  N-acyl-1-deoxysphinganine + 2 Fe(II)-[cytochrome b5] + O2 + 2 H(+) => N-acyl-1-deoxysphing-14Z-enine + 2 Fe(III)-[cytochrome b5] + 2 H2O [RHEA:76487]
  an N-acylsphinganine + 2 Fe(II)-[cytochrome b5] + O2 + 2 H(+) => an N-acylsphing-14Z-enine + 2 Fe(III)-[cytochrome b5] + 2 H2O [RHEA:76563]
  Location: Endoplasmic reticulum membrane; Multi-pass membrane protein
  Evidence for the pathway: by similarity
Member: Non-lysosomal glucosylceramidase, gene Gba2, UniProt Q5M868, EC 3.2.1.45, 2.4.1.-, 3.2.1.-, 3.2.1.46
  a beta-D-glucosyl-(1<->1')-N-acylsphing-4-enine + H2O => an N-acylsphing-4-enine + D-glucose [RHEA:13269]
  a beta-D-galactosyl-(1<->1')-N-acylsphing-4-enine + H2O => D-galactose + an N-acylsphing-4-enine [RHEA:14297]
  beta-D-glucosyl-(1->3)-O-lithocholate + H2O => lithocholate + D-glucose [RHEA:58344]
  beta-D-glucosyl-(1->3)-O-chenodeoxycholate + H2O => chenodeoxycholate + D-glucose [RHEA:58340]
  a di-trans,poly-cis-dolichyl beta-D-glucosyl phosphate + chenodeoxycholate => beta-D-glucosyl-(1->3)-O-chenodeoxycholate + a di-trans,poly-cis-dolichyl phosphate + H(+) [RHEA:59104]
  octyl beta-D-glucose + chenodeoxycholate => beta-D-glucosyl-(1->3)-O-chenodeoxycholate + octan-1-ol [RHEA:59108]
  cholesteryl 3-beta-D-glucoside + H2O => cholesterol + D-glucose [RHEA:11956]
  cholesteryl 3-beta-D-glucoside + an N-acylsphing-4-enine => a beta-D-glucosyl-(1<->1')-N-acylsphing-4-enine + cholesterol [RHEA:58264]
  beta-D-glucosyl-N-(9Z-octadecenoyl)-sphing-4E-enine + cholesterol <=> N-(9Z-octadecenoyl)-sphing-4-enine + cholesteryl 3-beta-D-glucoside [RHEA:58324]
  a beta-D-galactosyl-(1<->1')-N-acylsphing-4-enine + cholesterol <=> cholesteryl 3-beta-D-galactoside + an N-acylsphing-4-enine [RHEA:70235]
  1-(beta-D-galactosyl)-N-dodecanoylsphing-4-enine + cholesterol <=> cholesteryl 3-beta-D-galactoside + N-dodecanoylsphing-4-enine [RHEA:70255]
  Regulation: Enzymatic activity is dependent on membrane association and requires the presence of lipids.
  Location: Endoplasmic reticulum membrane; Peripheral membrane protein; Cytoplasmic side. Golgi apparatus membrane; Peripheral membrane protein; Cytoplasmic side
  Evidence for the pathway: by similarity
Member: Sphingosine-1-phosphate lyase 1, gene Sgpl1, UniProt Q8CHN6, EC 4.1.2.27
  sphinganine 1-phosphate = hexadecanal + phosphoethanolamine [RHEA:18593]
  sphing-4-enine 1-phosphate = (2E)-hexadecenal + phosphoethanolamine [RHEA:33507]
  Cofactors: pyridoxal 5'-phosphate
  Location: Endoplasmic reticulum membrane; Single-pass type III membrane protein; Cytoplasmic side
  Evidence for the pathway: by similarity
Member: Sphingomyelin phosphodiesterase 2, gene Smpd2, UniProt Q9ET64, EC 3.1.4.12
  a sphingomyelin + H2O = phosphocholine + an N-acylsphing-4-enine + H(+) [RHEA:19253]
  1-O-octadecyl-sn-glycero-3-phosphocholine + H2O => 1-O-octadecyl-sn-glycerol + phosphocholine + H(+) [RHEA:39923]
  an N-(acyl)-sphingosylphosphocholine + H2O => an N-acyl-sphingoid base + phosphocholine + H(+) [RHEA:45300]
  1-hexadecanoyl-sn-glycero-3-phosphocholine + H2O => 1-hexadecanoyl-sn-glycerol + phosphocholine + H(+) [RHEA:41119]
  a sphingosylphosphocholine + H2O => a sphingoid base + phosphocholine + H(+) [RHEA:45296]
  1-O-hexadecyl-sn-glycero-3-phosphocholine + H2O => 1-O-hexadecyl-sn-glycerol + phosphocholine + H(+) [RHEA:36087]
  Cofactors: Mg(2+)
  Location: Membrane; Multi-pass membrane protein
  Function: Catalyzes the hydrolysis of sphingomyelin to form ceramide and phosphocholine. Ceramide mediates numerous cellular functions, such as apoptosis and growth arrest, and is capable of regulating these 2 cellular events independently. Also hydrolyzes sphingosylphosphocholine. Hydrolyze 1-acyl-2-lyso-sn-glycero-3-phosphocholine (lyso-PC) and 1-O-alkyl-2-lyso-sn-glycero-3-phosphocholine (lyso-platelet-activating factor).
  Evidence for the pathway: by similarity
Member: Sphingomyelin phosphodiesterase 3, gene Smpd3, UniProt O35049, EC 3.1.4.12
  a sphingomyelin + H2O => phosphocholine + an N-acylsphing-4-enine + H(+) [RHEA:19253] PMID:15059969
  N-(15Z-tetracosenoyl)sphing-4-enine-1-phosphocholine + H2O => N-(15Z-tetracosenoyl)-sphing-4-enine + phosphocholine + H(+) [RHEA:45320]
  N-(tetracosanoyl)-sphing-4-enine-1-phosphocholine + H2O => N-tetracosanoyl-sphing-4-enine + phosphocholine + H(+) [RHEA:45324]
  an N-(acyl)-sphingosylphosphocholine + H2O => an N-acyl-sphingoid base + phosphocholine + H(+) [RHEA:45300]
  1-hexadecanoyl-sn-glycero-3-phosphocholine + H2O => 1-hexadecanoyl-sn-glycerol + phosphocholine + H(+) [RHEA:41119]
  1-O-octadecyl-sn-glycero-3-phosphocholine + H2O => 1-O-octadecyl-sn-glycerol + phosphocholine + H(+) [RHEA:39923]
  a sphingosylphosphocholine + H2O => a sphingoid base + phosphocholine + H(+) [RHEA:45296]
  N-(hexadecanoyl)-sphing-4-enine-1-phosphocholine + H2O => N-hexadecanoylsphing-4-enine + phosphocholine + H(+) [RHEA:45644]
  Cofactors: Mg(2+)
  Regulation: Inhibited by nSMase inhibitor GW4869. Binding of anionic phospholipids (APLs) such as phosphatidylserine (PS) and phosphatidic acid (PA) increases enzymatic activity.
  Location: Golgi apparatus membrane; Lipid-anchor. Cell membrane; Lipid-anchor
  Evidence for the pathway: experimental (PMID:15059969)
Member: Serine palmitoyltransferase 1, gene Sptlc1, UniProt D4A2H2, EC 2.3.1.50
  L-serine + hexadecanoyl-CoA + H(+) => 3-oxosphinganine + CO2 + CoA [RHEA:14761]
  octadecanoyl-CoA + L-serine + H(+) => 3-oxoeicosasphinganine + CO2 + CoA [RHEA:33683]
  tetradecanoyl-CoA + L-serine + H(+) => 3-oxohexadecasphinganine + CO2 + CoA [RHEA:35675]
  dodecanoyl-CoA + L-serine + H(+) => 3-oxotetradecasphinganine + CO2 + CoA [RHEA:35679]
  Cofactors: pyridoxal 5'-phosphate
  Regulation: SPT complex catalytic activity is negatively regulated by ORMDL proteins, including ORMDL3, in the presence of ceramides (By similarity). This mechanism allows to maintain ceramide levels at sufficient concentrations for the production of complex sphingolipids, but which prevents the accumulation of ceramides to levels that trigger apoptosis (Probable).
  Location: Endoplasmic reticulum membrane; Single-pass membrane protein
  Evidence for the pathway: by similarity
Member: Serine palmitoyltransferase 2, gene Sptlc2, UniProt Q3B7D2, EC 2.3.1.50
  L-serine + hexadecanoyl-CoA + H(+) => 3-oxosphinganine + CO2 + CoA [RHEA:14761]
  octadecanoyl-CoA + L-serine + H(+) => 3-oxoeicosasphinganine + CO2 + CoA [RHEA:33683]
  Cofactors: pyridoxal 5'-phosphate
  Regulation: SPT complex catalytic activity is negatively regulated by ORMDL proteins, including ORMDL3, in the presence of ceramides. This mechanism allows to maintain ceramide levels at sufficient concentrations for the production of complex sphingolipids, but which prevents the accumulation of ceramides to levels that trigger apoptosis.
  Location: Endoplasmic reticulum membrane; Single-pass membrane protein
  Evidence for the pathway: by similarity
Member: Serine palmitoyltransferase small subunit A, gene Sptssa, UniProt Q4G019
  Location: Endoplasmic reticulum membrane; Multi-pass membrane protein
  Function: Component of the serine palmitoyltransferase multisubunit enzyme (SPT) that catalyzes the initial and rate-limiting step in sphingolipid biosynthesis by condensing L-serine and activated acyl-CoA (most commonly palmitoyl-CoA) to form long-chain bases. The SPT complex is composed of SPTLC1, SPTLC2 or SPTLC3 and SPTSSA or SPTSSB. Within this complex, the heterodimer consisting of SPTLC1 and SPTLC2/SPTLC3 forms the catalytic core. Within the SPT complex, SPTSSA stimulates the catalytic activity and plays a role in substrate specificity, which depends upon the overall complex composition. The SPTLC1-SPTLC2-SPTSSA complex shows a strong preference for C16-CoA substrate, while the SPTLC1-SPTLC3-SPTSSA isozyme uses both C14-CoA and C16-CoA as substrates, with a slight preference for C14-CoA. Independently of its action as a SPT component, may be involved in MBOAT7 localization to mitochondria-associated membranes, a membrane bridge between the endoplasmic reticulum and mitochondria, may hence affect MBOAT7-catalyzed incorporation of arachidonic acid into phosphatidylinositol.
Member: Very-long-chain enoyl-CoA reductase, gene Tecr, UniProt Q64232, EC 1.3.1.93
  a very-long-chain (2E)-enoyl-CoA + NADPH + H(+) => a very-long-chain 2,3-saturated fatty acyl-CoA + NADP(+) [RHEA:14473]
  (2E)-octadecenoyl-CoA + NADPH + H(+) => octadecanoyl-CoA + NADP(+) [RHEA:35351]
  (2E,7Z,10Z,13Z,16Z)-docosapentaenoyl-CoA + NADPH + H(+) => (7Z,10Z,13Z,16Z)-docosatetraenoyl-CoA + NADP(+) [RHEA:39331]
  (2E,7Z,10Z,13Z,16Z,19Z)-docosahexaenoyl-CoA + NADPH + H(+) => (7Z,10Z,13Z,16Z,19Z)-docosapentaenoyl-CoA + NADP(+) [RHEA:39467]
  (2E,8Z,11Z,14Z)-eicosatetraenoyl-CoA + NADPH + H(+) => (8Z,11Z,14Z)-eicosatrienoyl-CoA + NADP(+) [RHEA:39319]
  (2E)-hexadecenoyl-CoA + NADPH + H(+) => hexadecanoyl-CoA + NADP(+) [RHEA:36143]
  Location: Endoplasmic reticulum membrane; Multi-pass membrane protein
  Evidence for the pathway: by similarity
Member: Ceramide glucosyltransferase, gene Ugcg, UniProt Q9R0E0, EC 2.4.1.80
  an N-acylsphing-4-enine + UDP-alpha-D-glucose => a beta-D-glucosyl-(1<->1')-N-acylsphing-4-enine + UDP + H(+) [RHEA:12088] PMID:10393098
  UDP-alpha-D-xylose + an N-acylsphing-4-enine => a beta-D-xylosyl-(1<->1')-N-acylsphing-4-enine + UDP + H(+) [RHEA:70243]
  N-(9Z-octadecenoyl)-sphing-4-enine + UDP-alpha-D-xylose => beta-D-xylosyl-(1<->1')-N-(9Z-octadecenoyl)-sphing-4-enine + UDP + H(+) [RHEA:70247]
  Location: Golgi apparatus membrane; Multi-pass membrane protein
  Function: Participates in the initial step of the glucosylceramide-based glycosphingolipid/GSL synthetic pathway at the cytosolic surface of the Golgi. Catalyzes the transfer of glucose from UDP-glucose to ceramide to produce glucosylceramide/GlcCer (such as beta-D-glucosyl-(1<->1')-N-acylsphing-4-enine) (PubMed:10393098, PubMed:1532799). Glucosylceramide is the core component of glycosphingolipids/GSLs, amphipathic molecules consisting of a ceramide lipid moiety embedded in the outer leaflet of the membrane, linked to one of hundreds of different externally oriented oligosaccharide structures (By similarity). Glycosphingolipids are essential components of membrane microdomains that mediate membrane trafficking and signal transduction (By similarity). They are implicated in many fundamental cellular processes, including growth, differentiation, migration, morphogenesis, cell-to-cell and cell-to-matrix interactions (By similarity). They are required for instance in the proper development and functioning of the nervous system. As an example of their role in signal transduction, they regulate the leptin receptor/LEPR in the leptin-mediated signaling pathway (By similarity). They also play an important role in the establishment of the skin barrier regulating keratinocyte differentiation and the proper assembly of the cornified envelope (By similarity). The biosynthesis of GSLs is also required for the proper intestinal endocytic uptake of nutritional lipids (By similarity). Catalyzes the synthesis of xylosylceramide/XylCer (such as beta-D-xylosyl-(1<->1')-N-acylsphing-4-enine) using UDP-Xyl as xylose donor (By similarity).
  Evidence for the pathway: curator inference (PMID:10393098)

Pathway: sphingolipid metabolism (lipid metabolism) in Rattus norvegicus (Rat).
